C1x-C6a:N1y+*+*-*+O6a+O6a:C8y-C8y; N2x-N1a:C2y-*:C8y-C8y
KEGG reaction class RC02154 (atom-type changes at the reaction centre, the different atoms and the matched atoms)

## Substrate-product pairs
Anthranilate / Peganine

## Reactions
Anthranilate + 1-Pyrroline <=> Peganine (R08477)

## Pathways
Biosynthesis of various alkaloids (rn00996)
